Relations of Homo sapiens CDH19 in Comparative Toxicogenomics Database, through Pathway Commons
Pathway Commons computed the links between genes from records about chemicals. Many just mean that two genes share a chemical or a treatment in the cited papers.

CDH19 is affected by 2-palmitoylglycerol [PMID 37199045]; CGP 52608 [PMID 28238834]; aflatoxin B1 [PMID 27153756, 28458013]; benzo[a]pyrene [PMID 27901495]; bisphenol A [PMID 31601247]; doxorubicin [PMID 29803840]; nickel atom [PMID 25583101]; pentanal [PMID 26079696]; silicon dioxide [PMID 25895662]; trichostatin A [PMID 24935251]; valproic acid [PMID 23179753, 25979313, 29154799].
CDH19 is in a complex with RORA.